Organism: Homo sapiens

Regulation collected from pathway and interaction resources:
- E2F4 (Transcription factor E2F4) regulates transcription of [this gene product] [HTRIdb; PMID 17531812]

Intercellular roles and location: intracellular, receptor

Target: RSKR
Identifier: Q96LW2
Protein name: Ribosomal protein S6 kinase-related protein